Zymosterol biosynthesis in Pongo abelii (Sumatran orangutan) (Pongo pygmaeus abelii)

Class: Steroid biosynthesis

Sub-pathway: zymosterol from lanosterol
Step 1 of 6: Lanosterol 14-alpha demethylase, gene CYP51A1, UniProt Q5RE72, EC 1.14.14.154
  a 14alpha-methyl steroid + 3 reduced [NADPH--hemoprotein reductase] + 3 O2 => a Delta(14) steroid + formate + 3 oxidized [NADPH--hemoprotein reductase] + 4 H2O + 4 H(+) [RHEA:54028]
  lanosterol + 3 reduced [NADPH--hemoprotein reductase] + 3 O2 => 4,4-dimethyl-5alpha-cholesta-8,14,24-trien-3beta-ol + formate + 3 oxidized [NADPH--hemoprotein reductase] + 4 H2O + 4 H(+) [RHEA:25286]
  24,25-dihydrolanosterol + 3 reduced [NADPH--hemoprotein reductase] + 3 O2 => 4,4-dimethyl-8,14-cholestadien-3beta-ol + formate + 3 oxidized [NADPH--hemoprotein reductase] + 4 H2O + 4 H(+) [RHEA:45960]
  a 14alpha-methyl steroid + reduced [NADPH--hemoprotein reductase] + O2 => a 14alpha-hydroxymethyl steroid + oxidized [NADPH--hemoprotein reductase] + H2O + H(+) [RHEA:68060]
  a 14alpha-hydroxymethyl steroid + reduced [NADPH--hemoprotein reductase] + O2 => a 14alpha-formyl steroid + oxidized [NADPH--hemoprotein reductase] + 2 H2O + H(+) [RHEA:68064]
  a 14alpha-formyl steroid + reduced [NADPH--hemoprotein reductase] + O2 => a Delta(14) steroid + formate + oxidized [NADPH--hemoprotein reductase] + H2O + 2 H(+) [RHEA:68068]
  lanosterol + reduced [NADPH--hemoprotein reductase] + O2 => 32-hydroxylanosterol + oxidized [NADPH--hemoprotein reductase] + H2O + H(+) [RHEA:75103]
  32-hydroxylanosterol + reduced [NADPH--hemoprotein reductase] + O2 => 32-oxolanosterol + oxidized [NADPH--hemoprotein reductase] + 2 H2O + H(+) [RHEA:75107]
  32-oxolanosterol + reduced [NADPH--hemoprotein reductase] + O2 => 4,4-dimethyl-5alpha-cholesta-8,14,24-trien-3beta-ol + formate + oxidized [NADPH--hemoprotein reductase] + H2O + 2 H(+) [RHEA:75111]
  24,25-dihydrolanosterol + reduced [NADPH--hemoprotein reductase] + O2 => 32-hydroxy-24,25-dihydrolanosterol + oxidized [NADPH--hemoprotein reductase] + H2O + H(+) [RHEA:75079]
  32-hydroxy-24,25-dihydrolanosterol + reduced [NADPH--hemoprotein reductase] + O2 => 32-oxo-24,25-dihydrolanosterol + oxidized [NADPH--hemoprotein reductase] + 2 H2O + H(+) [RHEA:75087]
  32-oxo-24,25-dihydrolanosterol + reduced [NADPH--hemoprotein reductase] + O2 => 4,4-dimethyl-8,14-cholestadien-3beta-ol + formate + oxidized [NADPH--hemoprotein reductase] + H2O + 2 H(+) [RHEA:75083]
  Cofactors: heme
  Regulation: Inhibited by azalanstat. Inhibited by azole antifungal agents ketoconazole, itraconazole and fluconazole.
  Location: Endoplasmic reticulum membrane; Single-pass membrane protein. Microsome membrane; Single-pass membrane protein
  Evidence for the pathway: by similarity
Step 3 of 6: Methylsterol monooxygenase 1, gene MSMO1, UniProt Q5R574, EC 1.14.18.9
  4,4-dimethyl-5alpha-cholest-7-en-3beta-ol + 6 Fe(II)-[cytochrome b5] + 3 O2 + 5 H(+) => 4alpha-carboxy-4beta-methyl-5alpha-cholest-7-ene-3beta-ol + 6 Fe(III)-[cytochrome b5] + 4 H2O [RHEA:55220]
  4,4-dimethyl-5alpha-cholesta-8,24-dien-3beta-ol + 6 Fe(II)-[cytochrome b5] + 3 O2 + 5 H(+) => 4beta-methylzymosterol-4alpha-carboxylate + 6 Fe(III)-[cytochrome b5] + 4 H2O [RHEA:55244]
  4alpha-methylzymosterol + 6 Fe(II)-[cytochrome b5] + 3 O2 + 5 H(+) => 4alpha-carboxyzymosterol + 6 Fe(III)-[cytochrome b5] + 4 H2O [RHEA:47056]
  4alpha-methyl-5alpha-cholest-7-en-3beta-ol + 6 Fe(II)-[cytochrome b5] + 3 O2 + 5 H(+) => 4alpha-carboxy-5alpha-cholest-7-en-3beta-ol + 6 Fe(III)-[cytochrome b5] + 4 H2O [RHEA:62768]
  4,4-dimethyl-5alpha-cholest-8-en-3beta-ol + 6 Fe(II)-[cytochrome b5] + 3 O2 + 5 H(+) => 4alpha-carboxy-4beta-methyl-5alpha-cholest-8-en-3beta-ol + 6 Fe(III)-[cytochrome b5] + 4 H2O [RHEA:62776]
  4alpha-methyl-5alpha-cholest-8-en-3beta-ol + 6 Fe(II)-[cytochrome b5] + 3 O2 + 5 H(+) => 4alpha-carboxy-5alpha-cholest-8-ene-3beta-ol + 6 Fe(III)-[cytochrome b5] + 4 H2O [RHEA:62780]
  Cofactors: Fe cation
  Location: Endoplasmic reticulum membrane; Multi-pass membrane protein
  Evidence for the pathway: by similarity
